KIR3DL3: innate immunity interactions
Curated in InnateDB. Organism: Homo sapiens.

- RUNX3 interacts with KIR3DL3 (physical association; KIR3DL3 dna). electrophoretic mobility supershift assay, natural killer cell, peripheral blood mononuclear cell, PMID 15778373